CSNK2A2: pathway-derived functional interactions
Reactome functional interaction network. Organism: Homo sapiens.

- CSNK2A2 acts on [activation] CRY1, CRY2, PER1, PER2, PER3.
- CSNK2A2 acts on [catalysis, same complex, shared input] L1CAM.
- CSNK2A2 acts on [catalysis] DVL1, DVL2, DVL3, FUNDC1, NCAPD2, NCAPG, NCAPH, NFE2L2, PDCL, PTEN, SMC2, SMC4, STARD10, TP53.
- CSNK2A2 acts on and is inhibited (-) by [activation, inhibition] PPP1CA, PPP1CB, PPP1CC.
- CSNK2A2 inhibits (-) [inhibition] CSNK1A1, CSNK1G2, CSNK1G3, GSK3B.
- CSNK2A2 is acted on by [expression control] ETS1, NFIC, NFKB1.
- CSNK2A2 is functionally linked, without direction, to [activation, inhibition] CSNK1D, CSNK1E.
- CSNK2A2 is functionally linked, without direction, to [same complex, shared input] ARR3, ARRB1, ARRB2, SAG, SSRP1, SUPT16H.
- CSNK2A2 is functionally linked, without direction, to [same complex] AUTS2, CSNK2A1, CSNK2B, PCGF5, RING1, RNF2, RYBP, YAF2.